GPR21 (G protein-coupled receptor 21)
Signalling relations curated in SPIKE. Organism: Homo sapiens.

- Member of: Rhodopsin-alpha (family)